SynGO synapse annotation of Exoc3
Organism: Rattus norvegicus
Type: Gene Ontology causal activity model
Rationale: Immunogold Fig 3e: localization of sec6 to the inside of the plasma membrane in mature terminals in the brain. Although there was labeling both in the cytoplasm and in close vicinity of cellular organelles, there was a higher level of sec6 labeling at the inside of the boutonal membrane. Labeling along the perisynaptic membrane was evenly dispersed. However, the active zone typically contained less sec6 labeling than the rest of the presynaptic membrane.. Experimental description: M&M: Wistar rats were of either sex (250-350 g, Taconic M&B, Ry, Denmark)
Gene products: Exoc3

Annotated activities:
1. activity of Exoc3 [PMID 12763070]
   occurs in: presynaptic membrane (part of hippocampal formation) [PMID 12763070]